How NFKB DNA binding is regulated by IKB degradation and processing following activating stimuli
Specification of DNA Binding Activity of NF-κB Proteins. Fengyi Wan, et al. Cold Spring Harb Perspect Biol. 2009 Oct;1(4):a000067. PMC2773628, F1

A schematic representation of how NF-κB DNA binding is regulated by IκB degradation and processing following activating stimuli. (A) IκB degradation mechanism that depends on site-specific phosphorylation of IκBs mediated by activated IKKβ in the IKK complex as well as CKII. Unique intracellular signaling complexes (which contains more components as shown, e.g., CARMA1-BCL10-MALT1-Caspase-8-CK1α complex downstream of T cell receptor [TCR] ligation []) phosphorylate and activate the IKK complex depending on the initial stimulus (e.g., TNF, immunoreceptors, and DNA damage). IKKβ phosphorylates serine residues located in the amino-terminus of IκBs following TNF and TCR stimulation. In contrast, NF-κB induction by ultraviolet light and select chemotherapeutic agents requires the MAP kinase p38 and CKII. CKII phosphorylates serine residues located in the carboxyl terminus of IκBs. Phosphorylation of IκBs leads to successive ubiquitinylation and proteasomal degradation. The removal of IκBs liberates NF-κB complexes for nuclear translocation and binding to cognate regions in target genes. (B) The alternative pathway, which is induced by a few stimuli including CD40L, LT-β, and BAFF. NIK and IKKα are critical kinases for the phosphorylation of p100 at regulatory serine residues within its carboxyl terminus. This causes proteasomal degradation of the carboxyl terminus of the p100 molecule, generating a DNA binding NF-κB complex containing RelB and processed p52.

Automatic matches of the figure's words to Homo sapiens gene names (unchecked): TNFSF14, TNF, CD40LG, TNFSF13B, LTB, MAP3K14, MAP4K4, IKBKG, CHUK, IKBKB, CHKA, NFKBIA, CUX1, NFKB2, OAS3, PMEL, SART3, TPX2, SND1, ASCC2, NFKB1, MCOPCT1, BRD2, CGA, FSHB
